MNXR194157: reaction in the MetaNetX namespace

Reaction: hexadecanoyl-CoA (MNXM1106160) + sphinga-4E,14Z-dienine (MNXM37763) = H(+) (MNXM1) + N-hexadecanoyl-sphinga-4E,14Z-dienine (MNXM46104) + CoA (MNXM727276)
Mass and charge balanced.

The same reaction in each source database:
- Rhea 63888: sphinga-4E,14Z-dienine + hexadecanoyl-CoA = N-hexadecanoyl-sphinga-4E,14Z-dienine + CoA + H(+)
